Menaquinone biosynthesis in Chlorobaculum parvum (strain DSM 263 / NCIMB 8327) (Chlorobium vibrioforme subsp. thiosulfatophilum)

Class: Quinol/quinone metabolism

Member: 2-succinyl-5-enolpyruvyl-6-hydroxy-3-cyclohexene-1-carboxylate synthase, gene menD (Cpar_0364), UniProt B3QL00, EC 2.2.1.9
  isochorismate + 2-oxoglutarate + H(+) = 5-enolpyruvoyl-6-hydroxy-2-succinyl-cyclohex-3-ene-1-carboxylate + CO2 [RHEA:25593]
  Cofactors: Mg(2+), Mn(2+), thiamine diphosphate
  Function: Catalyzes the thiamine diphosphate-dependent decarboxylation of 2-oxoglutarate and the subsequent addition of the resulting succinic semialdehyde-thiamine pyrophosphate anion to isochorismate to yield 2-succinyl-5-enolpyruvyl-6-hydroxy-3-cyclohexene-1-carboxylate (SEPHCHC).
  Evidence for the pathway: by sequence model

Sub-pathway: menaquinol from 1,4-dihydroxy-2-naphthoate
Step 2 of 2: Demethylmenaquinone methyltransferase, gene menG (Cpar_0457), UniProt B3QLI9, EC 2.1.1.163
  a 2-demethylmenaquinol + S-adenosyl-L-methionine = a menaquinol + S-adenosyl-L-homocysteine + H(+) [RHEA:42640]
  Evidence for the pathway: by sequence model
